NK-3-Groucho complex

Organism: Homo sapiens

Subunits
Transducin-like enhancer protein 2 (TLE2, UniProt Q04725). Transcriptional corepressor that binds to a number of transcription factors. Inhibits the transcriptional activation mediated by CTNNB1 and TCF family members in Wnt signaling. The effects of full-length TLE family members may be modulated by association with dominant-negative AES (By similarity).
Transducin-like enhancer protein 3 (TLE3, UniProt Q04726). Transcriptional corepressor that binds to a number of transcription factors. Inhibits the transcriptional activation mediated by CTNNB1 and TCF family members in Wnt signaling. The effects of full-length TLE family members may be modulated by association with dominant-negative AES (By similarity).
Transducin-like enhancer protein 4 (TLE4, UniProt Q04727). Transcriptional corepressor that binds to a number of transcription factors. Inhibits the transcriptional activation mediated by PAX5, and by CTNNB1 and TCF family members in Wnt signaling. The effects of full-length TLE family members may be modulated by association with dominant-negative AES. Essential for the transcriptional repressor activity of SIX3 during retina and lens development and for SIX3 transcriptional auto-repression (By similarity).